Relations of Homo sapiens ARHGAP32 in Comparative Toxicogenomics Database, through Pathway Commons
This database curates links between chemicals and genes. Its gene-to-gene pairs are inferred by rule, often only because both genes are linked to the same chemical, so the cited papers may not show a direct effect.

ARHGAP32 has its state changed by CXCL8 [PMID 25435355, 28238931]; HSPA1A [PMID 25435355, 31730894].
ARHGAP32 is affected by 4,4'-sulfonyldiphenol [PMID 31601247]; CGP 52608 [PMID 28238834]; Copper [PMID 20971185]; FR900359 [PMID 37730182]; Lactic Acid [PMID 30851411]; aristolochic acid A [PMID 33212167]; benzo[a]pyrene [PMID 25435355, 27901495]; bisphenol A [PMID 31601247]; butanal [PMID 26079696]; cadmium atom [PMID 35301059]; caffeine [PMID 35688186]; coumarin [PMID 35688186]; cyclosporin A [PMID 27989131]; dicrotophos [PMID 28302478]; doxorubicin [PMID 29803840]; fulvestrant [PMID 31601247]; leflunomide [PMID 28988120]; methylmercury chloride [PMID 28001369]; paracetamol [PMID 29067470]; sunitinib [PMID 31533062]; urethane [PMID 28818685]; valproic acid [PMID 29154799].
ARHGAP32 is in a complex with RORA.